Transcription factor: HDAC3 (histone deacetylase 3)
Species: Homo sapiens
Database: OmniPath curated transcription factor targets

Targets, with the resources that list them (25):
- ALOX5 (arachidonate 5-lipoxygenase): CollecTRI, TRRUST; PMID 21883892
- APOC3 (apolipoprotein C3): CollecTRI, TRRUST; PMID 20516075
- ATP6V0E2 (ATPase H+ transporting V0 subunit e2): CollecTRI, SIGNOR; PMID 30375985
- CDH1 (cadherin 1): CollecTRI, SIGNOR, TRRUST; PMID 20049841, 25726523
- CDKN2A (cyclin dependent kinase inhibitor 2A): CollecTRI, TRRUST; PMID 18558095
- CXCR4 (C-X-C motif chemokine receptor 4): CollecTRI, TRRUST; PMID 20473547
- EGFR (epidermal growth factor receptor): CollecTRI, TRRUST; PMID 21464950
- GAS2 (growth arrest specific 2): CollecTRI, TRRUST; PMID 20679491
- GATA2 (GATA binding protein 2): CollecTRI, TRRUST; PMID 11567998
- GCM1 (GCM transcription factor 1): CollecTRI, TRRUST; PMID 16528103
- GRHL1 (grainyhead like transcription factor 1): CollecTRI, TRRUST; PMID 24419085
- GTF2I (general transcription factor IIi): CollecTRI, TRRUST; PMID 21549311
- IFNA13 (interferon alpha 13): CollecTRI, TRRUST; PMID 22685561
- JUN (Jun proto-oncogene, AP-1 transcription factor subunit): CollecTRI, TRRUST; PMID 17244530
- LGALS9 (galectin 9): CollecTRI, TRRUST; PMID 22027828
- LSS (lanosterol synthase): CollecTRI, TRRUST; PMID 17925399
- MBD1 (methyl-CpG binding domain protein 1): CollecTRI, TRRUST; PMID 16432238
- MMP2 (matrix metallopeptidase 2): CollecTRI, TRRUST; PMID 17079677
- MYC (MYC proto-oncogene, bHLH transcription factor): CollecTRI, TRRUST; PMID 19279113, 23079660, 23714368
- PCK2 (phosphoenolpyruvate carboxykinase 2, mitochondrial): CollecTRI, TRRUST; PMID 17456789
- PRAM1 (PML-RARA regulated adaptor molecule 1): CollecTRI, TRRUST; PMID 16730330
- TLR9 (toll like receptor 9): CollecTRI, TRRUST; PMID 25194054
- TNF (tumor necrosis factor): CollecTRI, TRRUST; PMID 15356147
- ULBP1 (UL16 binding protein 1): CollecTRI, TRRUST; PMID 19430493
- VEGFA (vascular endothelial growth factor A): CollecTRI, TRRUST; PMID 23926105
